yodC
Bacillus subtilis 168, DBTBS 4.1

Genes
Genes Synonyms Direction Genome position Function COG ID
yodC
+ 2127813..2128421 COG0778C

Operon evidence: Northern blotting (0.6 kb transcript)
Reference: Nguyen VD, et al. (2007)

Promoters

No Data

Terminator

Terminator sequence Absolute position Position from stop codon Free energy [kcal/mol] Downstream of
TAAGGATATGAAAAACCTTAGTCCGAAATCCGGACTAAGGTTTTTTTATACAATC
               >>>>>>>>>>     <<<<<<<<<<
2128434..2128458
13..37
-18.2
yodC
